MNXR165785: reaction in the MetaNetX namespace

Reaction: N(6)-(D-fructosyl)-L-lysyl-[protein] (MNXM1091083) + phosphate (MNXM9) = N(6)-(6-O-phospho-D-fructosyl)-L-lysyl-[protein] (MNXM1091157) + H2O (WATER)
Not balanced or not checked.

The same reaction in each source database:
- Rhea 16205: N(6)-(6-O-phospho-D-fructosyl)-L-lysyl-[protein] + H2O = N(6)-(D-fructosyl)-L-lysyl-[protein] + phosphate
